O-GlcNAcylated proteins identified by mass spectrometry

Organism: Plasmodium falciparum 3D7
Source: Malaria Parasite Metabolic Pathways (MPMP)

Category: Biochemistry > Post-translational - Other protein modifications

Proteins in the map:
- PF3D7_1246200: actin I
- PF3D7_1412500: actin II
- PF3D7_1444800: fructose-bisphosphate aldolase
- PF3D7_1232100: 60 kDa chaperonin
- PF3D7_1357000: elongation factor 1-alpha
- PF3D7_1015900: enolase
- PF3D7_0917900: PfHsp70-2
- PF3D7_0818900: PfHsp70-1
- PF3D7_0624000: hexokinase
- PF3D7_0608800: ornithine aminotransferase
- PF3D7_0922500: phosphoglycerate kinase
- PF3D7_1342600: myosin A
- PF3D7_1136500: casein kinase 1
